A biochemical reaction

Equation:
2-Propynal + NAD+ + H2O <=> Propynoate + NADH + H+

Compounds:
H2O (C00001, H2O)
NAD+ (C00003, C21H28N7O14P2)
NADH (C00004, C21H29N7O14P2)
H+ (C00080, H)
Propynoate (C00804, C3H2O2)
2-Propynal (C05985, C3H2O)

Substrate-product pairs:
NAD+ / NADH (RC00001)
Propynoate / 2-Propynal (RC00186)

This reaction is 2-propyn-1-al:NAD+ oxidoreductase.
KEGG reaction R02940

Enzymes:
aldehyde dehydrogenase (NAD+) (EC 1.2.1.3)

Orthologs:
aldehyde dehydrogenase (NAD+) (ALDH, K00128): human ALDH2, ALDH1B1, ALDH3A2; budding yeast ALD5, HFD1, ALD3, ALD2, ALD4, ALD6; Arabidopsis ALDH2B7, ALDH3H1, ALDH2B4, ALDH22A1, ALDH3I1, ALDH3F1
aldehyde dehydrogenase family 9 member A1 (ALDH9A1, K00149): human ALDH9A1
aldehyde dehydrogenase family 7 member A1 (ALDH7A1, K14085): human ALDH7A1; Arabidopsis ALDH7B4

Cross-references:
RHEA: 30882
